Drug: Halofuginone hydrobromide (USAN)
KEGG drug D04413
Also called: Stenorol (TN)

[Properties]
- Formula: C16H17BrClN3O3. HBr
- Exact mass: 492.9403
- Mol weight: 495.59

[Efficacy]
- Antiprotozoal

[Targets]
- glutamyl-prolyl-tRNA synthetase (EPRS)

[Pathways of the targets]
- Porphyrin metabolism (ko00860)
- Aminoacyl-tRNA biosynthesis (ko00970)

[Comment]
- Febrifugine derivative
- Chemical structure group: DG02890

[Cross-references]
- CAS: 64924-67-0
- PubChem: 47206291
- LigandBox: D04413
- NIKKAJI: J1.602.679D
